Apoh, apolipoprotein H (beta-2-glycoprotein I) (Rattus norvegicus)

Lipid-related gene in the LIPID MAPS Proteome Database (LMP013017). Gene ID 287774. UniProt Q5I0M1.

Alternate names: beta-2-glycoprotein 1; B2GPI; apo-H; beta(2)GPI; beta-2-glycoprotein I;
Map Location: 10q32.1
GO function: lipoprotein lipase activator activity (IEA); phospholipid binding (IEA)
GO process: blood coagulation, intrinsic pathway (IEA); negative regulation of angiogenesis (IEA); negative regulation of blood coagulation (IEA); negative regulation of endothelial cell migration (IEA); negative regulation of endothelial cell proliferation (IEA); negative regulation of fibrinolysis (IEA); negative regulation of myeloid cell apoptotic process (IEA); negative regulation of smooth muscle cell apoptotic process (IEA); plasminogen activation (IEA); positive regulation of lipoprotein lipase activity (IEA); triglyceride metabolic process (IEA)
GO component: cell surface (IEA); chylomicron (IEA); extracellular matrix (IEA); extracellular vesicular exosome (IEA); high-density lipoprotein particle (IEA); very-low-density lipoprotein particle (IEA)
Domains: Beta-2-glycoprotein-1 fifth domain; Sushi/SCR/CCP domain